Complex: KRAS-RNF141 complex
Species: Homo sapiens
Database: CORUM
Description: RNF141 induces colorectal cancer cell proliferation, migration, invasion, and metastasis, but inhibits apoptosis through increasing the level of activated KRAS. RNF141 induced KRAS activation via increasing its enrichment on the plasma membrane. There is experimental evidence suggesting that LYPLA1 is also subunit of the complex.
Functions: plasma membrane; positive regulation of cell growth; positive regulation of Ras protein signal transduction
Cell line: HCT116 cells
Purification: coimmunoprecipitation; fluorescence microscopy
Reference: PMID 34345014

Subunits (2):
- KRAS (KRas proto-oncogene, GTPase): GTPase KRas
- RNF141 (ring finger protein 141): RING finger protein 141
